LINC02198 (Homo sapiens): relations recorded in Comparative Toxicogenomics Database

LINC02198 is affected by S-(1,2-dichlorovinyl)-L-cysteine [PMID 35811015]; aflatoxin B1 [PMID 30157460]; lipopolysaccharide [PMID 35811015].